plk-2
Caenorhabditis elegans, iPTMnet

Note: the organism is that of the substrates

Substrates (phosphorylation sites) (1):
- syp-4 (Synaptonemal complex protein 4): S269 (UniProt); PMID 28346135
